Pathway figure: Long non-coding RNA SNHG16 regulates cell behaviors through miR-542-3p/HNF4A axis via RAS/RAF/MEK/ERK signaling pathway in pediatric neuroblastoma cells
Paper: Long non-coding RNA SNHG16 regulates cell behaviors through miR-542-3p/HNF4α axis via RAS/RAF/MEK/ERK signaling pathway in pediatric neuroblastoma cells. Defeng Deng, et al. Biosci Rep. 2020 May 29;40(5):BSR20200723. PMC7251324, F8
Candidate Homo sapiens genes, from OCR of the figure and alias matching: HNF4A, MAP2K1, MAP2K2, ARAF, BRAF, RAF1, HRAS, KRAS, NRAS, MAPK3, MAPK1

Caption: . SNHG16/miR-542-3p/HNF4α axis regulated NB progression via RAS/RAF/MEK/ERK signaling pathway.
